MNXR171201: reaction in the MetaNetX namespace

Reaction: reduced [NADPH--hemoprotein reductase] + O2 + cholesterol sulfate = oxidized [NADPH--hemoprotein reductase] + (24S)-hydroxycholesterol 3-sulfate + H2O
Not balanced or not checked.
Compounds:
- reduced [NADPH--hemoprotein reductase] (MNXM1090405; rheaG:11964)
- O2 (MNXM735438; chebi:15379), O2, charge 0, SMILES O=O
- cholesterol sulfate (MNXM91512; chebi:136579), C27H45O4S, charge -1, SMILES CC(C)CCC[C@@H](C)[C@H]1CC[C@H]2[C@@H]3CC=C4C[C@@H](OS(=O)(=O)[O-])CC[C@]4(C)[C@H]3CC[C@]12C
- oxidized [NADPH--hemoprotein reductase] (MNXM1090406; rheaG:11965)
- (24S)-hydroxycholesterol 3-sulfate (MNXM163025; chebi:136567), C27H45O5S, charge -1, SMILES CC(C)[C@@H](O)CC[C@@H](C)[C@H]1CC[C@H]2[C@@H]3CC=C4C[C@@H](OS(=O)(=O)[O-])CC[C@]4(C)[C@H]3CC[C@]12C
- H2O (WATER; mnx:WATER), H2O, charge 0, SMILES [H]O[H]

The same reaction in each source database:
- Rhea 58840: cholesterol sulfate + reduced [NADPH--hemoprotein reductase] + O2 = (24S)-hydroxycholesterol 3-sulfate + oxidized [NADPH--hemoprotein reductase] + H2O + H(+)
